rose anthocyanin biosynthesis I (via cyanidin 5-O-β-D-glucoside)

Source: MetaCyc pathway diagram

Identifier: PWY-5160

Processes:
1. cyanidin + UDP-α-D-glucose => H+ + cyanidin 5-O-β-D-glucoside + UDP
   catalysed by: anthocyanidin 5,3-O-glycosyltransferase
2. cyanidin 5-O-β-D-glucoside + UDP-α-D-glucose => cyanin + UDP
   catalysed by: anthocyanidin 5,3-O-glycosyltransferase
